Organism: Homo sapiens
Source: DisGeNet, disease

Members (7):
ABCB4, COL1A1, EGR1, ITGB6, KRT19, TGFB2, TIMP1

Category: Cholangitis